Caption: Compounds in brackets are predicted intermediates. Compound 3 and 5 are likely shunt products formed upon expression in the mycelium tissue.
Paper: Black perithecial pigmentation in Fusarium species is due to the accumulation of 5-deoxybostrycoidin-based melanin. Rasmus J. N. Frandsen, et al. Sci Rep. 2016;6:26206. PMC4872168, F6
Pathway figure: Black perithecial pigmentation in Fusarium species is due to the accumulation of 5-deoxybostrycoidin-based melanin
